Pathway figure: Schematic outline highlighting the complex regulation of BMP-2-induced osteoblastogenesis
Paper: miR-203 and miR-320 Regulate Bone Morphogenetic Protein-2-Induced Osteoblast Differentiation by Targeting Distal-Less Homeobox 5 (Dlx5). Navya Laxman, et al. Genes (Basel). 2017 Jan;8(1):4. PMC5294999, F7
Candidate Mus musculus genes, from OCR of the figure and alias matching: Bmp2, Runx2, alp

Caption: Schematic outline highlighting the complex regulation of BMP-2-induced osteoblastogenesis. BMP-2 binding to the BMP-2 Receptor (BMPR) activates the canonical BMP signaling pathway that regulates osteoblastic differentiation. Our present results suggest that BMP-2 downregulates the expression of miR-203 and miR-320b, in turn upregulating the transcription factor Dlx5 (Distal-less Homeobox 5). Dlx5 up regulation activates both the transcription factors Runx2 and Osx, promoting osteoblast differentiation. This in turn results in the upregulation of genes important for bone formation and calcification, e.g., collagen type I (COL1A1), alkaline phosphatase (ALP), Osteopontin (OPN) and osteonectin (ON).
